Proposed model for RGS9–2 regulation of NMDAR function and synaptic signaling in D2-MSNs
Selective Role of RGS9-2 in Regulating Retrograde Synaptic Signaling of Indirect Pathway Medium Spiny Neurons in Dorsal Striatum. Chenghui Song, et al. J Neurosci. 2018 Aug 8;38(32):7120-7131. PMC6083461, Figure 7

Proposed model for RGS9–2 regulation of NMDAR function and synaptic signaling in D2-MSNs. Within MSNs, RGS9–2 inactivates Gi-coupled GPCR, which inhibits the production of cAMP, which in turn plays a key role in positive modulation of NMDAR function. The change in Ca2+ influx through NMDARs then affects the production of AEA, which retrogradely inhibits presynaptic neurotransmitter release.
